Pathway figure: Chemical and Genetic Validation of the Statin Drug Target to Treat the Helminth Disease, Schistosomiasis
Paper: Chemical and Genetic Validation of the Statin Drug Target to Treat the Helminth Disease, Schistosomiasis. Liliana Rojo-Arreola, et al. PLoS One. 2014;9(1):e87594. PMC3906178, F8
Candidate Homo sapiens genes, from OCR of the figure and alias matching: PGGT1B

Caption: The enzymes are numbered in bold typeface and their respective products are boxed; synthetic inhibitors are indicated in red. GenBank entries for each enzyme are: 1- CCD58635; 2- CAZ30720; 3- CCD79354; 4- CCD76423; 5- CCD60126; 6- CCD78373; 7- CCD81269; 8- α-subunit- XP_002580188; β-subunit- CCD82339; 9- α-subunit- CCD77887; β-subunit- CCD79051. FTI = farnesyl transferase inhibitor; GGTI = geranylgeranyl transferase inhibitor.
